VILIP-1-AChR-alpha-4-AChR-beta-2 complex

Organism: Homo sapiens

Subunits:
Neuronal acetylcholine receptor subunit alpha-4 (CHRNA4, UniProt P43681)
Neuronal acetylcholine receptor subunit beta-2 (CHRNB2, UniProt P17787)
Visinin-like protein 1 (VSNL1, UniProt P62760). Regulates (in vitro) the inhibition of rhodopsin phosphorylation in a calcium-dependent manner